Nanomaterial-induced ferritinophagy activation leading to Parkinson's-like motor dysfunction via iron-dependent ferroptotic neurodegeneration
Adverse outcome pathway 648, AOP-Wiki. Short name: Ferritinophagy activation leading to dopaminergic neurodegeneration

No key events are listed yet.

Known modulating factors:
Modulating Factor (MF) | Influence or Outcome | KER(s) involved
| |